MNXR111297: anthracene,NADH:oxygen oxidoreductase (1,2-hydroxylating)

Reaction: NADH + H(+) + anthracene + O2 = Anthracene cis-1,2-dihydrodiol + NAD(+)
Mass and charge balanced.
EC numbers: 1.14.12.12 (naphthalene 1,2-dioxygenase)

The same reaction in each source database:
- KEGG R07704 (anthracene,NADH:oxygen oxidoreductase (1,2-hydroxylating)): Anthracene + Oxygen + NADH + H+ <=> Anthracene-cis-1,2-dihydrodiol + NAD+
- ModelSEED rxn07518 (anthracene,NADH:oxygen oxidoreductase (1,2-hydroxylating); R07704): NADH + O2 + H+ + Anthracene = NAD + cis-1,2-Anthracenediol
